Organism: Campylobacter lari (strain RM2100 / D67 / ATCC BAA-1060)

Member: D-alanine--D-alanine ligase, gene ddl (Cla_0634), UniProt B9KFX8, EC 6.3.2.4
  2 D-alanine + ATP = D-alanyl-D-alanine + ADP + phosphate + H(+) [RHEA:11224]
  Cofactors: Mg(2+), Mn(2+)
  Location: Cytoplasm
  Function: Cell wall formation.
  Evidence for the pathway: by sequence model
Member: Phospho-N-acetylmuramoyl-pentapeptide-transferase, gene mraY (Cla_0267), UniProt B9KEZ5, EC 2.7.8.13
  UDP-N-acetyl-alpha-D-muramoyl-L-alanyl-gamma-D-glutamyl-meso-2,6-diaminopimeloyl-D-alanyl-D-alanine + di-trans,octa-cis-undecaprenyl phosphate = di-trans,octa-cis-undecaprenyl diphospho-N-acetyl-alpha-D-muramoyl-L-alanyl-D-glutamyl-meso-2,6-diaminopimeloyl-D-alanyl-D-alanine + UMP [RHEA:28386]
  Cofactors: Mg(2+)
  Location: Cell inner membrane; Multi-pass membrane protein
  Function: Catalyzes the initial step of the lipid cycle reactions in the biosynthesis of the cell wall peptidoglycan: transfers peptidoglycan precursor phospho-MurNAc-pentapeptide from UDP-MurNAc-pentapeptide onto the lipid carrier undecaprenyl phosphate, yielding undecaprenyl-pyrophosphoryl-MurNAc-pentapeptide, known as lipid I.
  Evidence for the pathway: by sequence model
Member: UDP-N-acetylglucosamine 1-carboxyvinyltransferase, gene murA (Cla_0736), UniProt B9KG80, EC 2.5.1.7
  phosphoenolpyruvate + UDP-N-acetyl-alpha-D-glucosamine = UDP-N-acetyl-3-O-(1-carboxyvinyl)-alpha-D-glucosamine + phosphate [RHEA:18681]
  Location: Cytoplasm
  Function: Cell wall formation. Adds enolpyruvyl to UDP-N-acetylglucosamine.
  Evidence for the pathway: by sequence model

Pathway: peptidoglycan biosynthesis (cell wall biogenesis) in Campylobacter lari (strain RM2100 / D67 / ATCC BAA-1060).
